Candidate Homo sapiens genes, from OCR of the figure and alias matching: ACE2, MAVS, TANK, IRF2, IRF9, STAT2
Candidate Mus musculus genes, from OCR of the figure and alias matching: Ace2, Mavs, Tank, Irf2, Irf9, Stat2

Caption: Schematic overview of type I IFN production and response and the counter measures due to the activity of several SARS-CoV-2 (red) and SARS-CoV (blue) proteins. These factors act at different steps in the signal transduction pathway, leading to inhibition of IFN-I production in the first stage and, subsequently, by inactivating the JAK–STAT–ISGF3 pathway, impairing ISGs transcription. ORF6 and Nsp1 represent the main inhibitors of IFN production and signaling (emphasized in green).
Paper: Type I Interferons in COVID-19 Pathogenesis. Enrico Palermo, et al. Biology (Basel). 2021 Sep;10(9):829. PMC8468334, F2
Pathway figure: Type I Interferons in COVID-19 Pathogenesis
